# RAI14
Organism: Homo sapiens
Identifier: Q9P0K7
Protein name: Ankycorbin

Regulation collected from pathway and interaction resources:
MAP3K3 (Mitogen-activated protein kinase kinase kinase 3) acts on RAI14 [PhosphoPoint, SPIKE; PMID 14743216]
MAPK1 (Mitogen-activated protein kinase 1) acts on RAI14 [SIGNOR, iPTMnet; PMID 22028470]
RIPK3 (Receptor-interacting serine/threonine-protein kinase 3) acts on RAI14 [PhosphoPoint, SPIKE; PMID 14743216]
AR (Androgen receptor) regulates transcription of RAI14 [HTRIdb; PMID 20610535]
hsa-miR-23b-3p targets the mRNA of RAI14 [miRTarBase; PMID 33840258]
Phosphorylation at Thr249 by MAPK1 [SIGNOR; PMID 22028470]
Binding partners, no direction known: FEZ1 [HPRD, Lit-BM-17; PMID 16484223]; YWHAB [DOMINO, HINT, HPRD, IntAct, SPIKE; PMID 15324660, 17353931, 33961781, 35271311, 17145710]; YWHAG [DOMINO, HINT, HPRD, IntAct, SPIKE; PMID 15324660, 17353931, 33961781, 35271311, 17145710]; YWHAQ [DOMINO, HINT, HPRD, IntAct, SPIKE; PMID 15324660, 17353931, 33961781, 35271311, 17145710]; YWHAZ [HINT, IntAct, SPIKE; PMID 15161933, 17353931, 33961781, 35271311, 17145710]

Intercellular roles and location: intracellular